MNXR145082: glutamate--tRNA ligase

Reaction: diphosphate + AMP + L-Glutamyl-tRNA(Glu) = ATP + L-glutamate + a tRNAglu
Not balanced or not checked.
Compounds:
- diphosphate (MNXM11; chebi:33019), HO7P2, charge -3, SMILES [H]OP(=O)([O-])OP(=O)([O-])[O-]
- AMP (MNXM728294; chebi:456215), C10H12N5O7P, charge -2, SMILES NC1=NC=NC2=C1N=CN2[C@@H]1O[C@H](COP(=O)([O-])[O-])[C@@H](O)[C@H]1O
- L-Glutamyl-tRNA(Glu) (MNXM731034; sabiorkM:3856), C25H36N6O19P2*2, charge 0, SMILES [*]C1OC(CO)C(OP(=O)(O)OCC2OC([*])C(O)C2OP(=O)(O)OCC2OC(N3C=NC4=C(N)N=CN=C43)C(OC(=O)C(N)CCC(=O)O)C2O)C1O
- ATP (MNXM3; chebi:30616), C10H12N5O13P3, charge -4, SMILES NC1=NC=NC2=C1N=CN2[C@@H]1O[C@H](COP(=O)([O-])OP(=O)([O-])OP(=O)([O-])[O-])[C@@H](O)[C@H]1O
- L-glutamate (MNXM741173; chebi:29985), C5H8NO4, charge -1, SMILES [NH3+][C@@H](CCC(=O)[O-])C(=O)[O-]
- a tRNAglu (MNXM90886; metacycM:GLT-tRNAs), C28H34N11O21P3*, charge -3, SMILES [*]OP(=O)([O-])OC[C@H]1O[C@@H](N2C=CC(N)=NC2=O)[C@H](O)[C@@H]1OP(=O)([O-])OC[C@H]1O[C@@H](N2C=CC(N)=NC2=O)[C@H](O)[C@@H]1OP(=O)([O-])OC[C@H]1O[C@@H](N2C=NC3=C(N)N=CN=C32)[C@H](O)[C@@H]1O
EC numbers: 6.1.1; 6.1.1.17 (glutamate--tRNA ligase)

The same reaction in each source database:
- SABIO-RK 5179: ATP + L-Glutamate + tRNA(Glu) = Diphosphate + AMP + L-Glutamyl-tRNA(Glu)
